MedB1
Organism: Homo sapiens
Source: CSPA celltype, cell type

Members (258):
1. ABCC5, ACP2, ADAM10, ADAM15, ADAM17, ADAM22, ADGRE5, ALCAM, ANO6, ANO9, APMAP, ATG9A, ATP1B1, ATP1B2, ATP1B3, ATP6AP1, BIRC6, BPNT2, BSG, BST2, BTN2A1, C1orf159, C4A, CACNA2D1, CADM1, CANX, CCR4, CCR7, CD19, CD200, CD200R1, CD22, CD274, CD37, CD40, CD44, CD46, CD47, CD48, CD53, CD55, CD58, CD59, CD63, CD70, CD74, CD80, CD82, CD83, CD84
2. CD86, CHST6, CLDND1, CLEC2B, CLU, CNNM4, COLEC12, CRLF2, CSPG5, CTNS, CTSD, CXCL16, CXCR5, CYBB, CYSLTR1, DCBLD1, DDR2, DPP4, ECE1, EMC1, EMP3, ENTPD1, EPHB1, ERAP2, F5, FAM234A, FAS, FGFRL1, FLG2, GAPDH, GBA1, GFAP, GGT1, GLG1, GNPTAB, GOLM2, GP5, GPR107, GPR155, HLA-DPA1, HLA-DPB1, HLA-DQA1, HLA-DQB1, HLA-DQB2, HLA-DRA, HLA-DRB4, HS2ST1, HSP90B1, HYOU1, ICAM1
3. ICAM2, ICAM3, ICAM5, IFNAR1, IFNAR2, IFNGR1, IGF1R, IGF2R, IGHG1, IGSF3, IGSF8, IL10RB, IL17RB, IL4I1, IL4R, INSR, ITFG1, ITGA4, ITGAV, ITGAX, ITGB2, ITGB3, ITGB7, ITPR1, JAM2, KITLG, KRT1, LAMA1, LAMA5, LAMP1, LAMP2, LAMP3, LGALS3BP, LILRB1, LMAN2, LMAN2L, LMBRD1, LMBRD2, LNPEP, LPAR5, LRRC8A, LRRC8B, LY75, LY9, M6PR, MCAM, MELTF, MERTK, MFGE8, MPZL1
4. MS4A1, MST1R, MYORG, NCSTN, NECTIN1, NEO1, NPC1, NPTN, NTRK2, NUP210, OSTM1, P2RX4, P2RY8, PACC1, PCDHGC3, PCYOX1, PDCD1, PDCD1LG2, PDE4B, PLP2, PLXNA1, PLXNB2, PLXNC1, PRNP, PTGIR, PTPRC, PTPRJ, RAB5C, RCN1, RPL21, RPL28, RPL32, RPL35A, RPLP2, S1PR2, SCAP, SCARB1, SCARB2, SEMA7A, SIGLEC12, SIGLEC5, SIGLEC6, SIRPA, SLAMF1, SLAMF6, SLAMF7, SLC11A2, SLC12A2, SLC12A6, SLC12A9
5. SLC15A3, SLC15A4, SLC19A1, SLC19A2, SLC1A4, SLC1A5, SLC22A4, SLC22A5, SLC26A2, SLC26A6, SLC29A1, SLC2A1, SLC2A4, SLC2A5, SLC38A1, SLC39A10, SLC39A14, SLC39A6, SLC3A2, SLC43A3, SLC44A2, SLC46A1, SLC4A7, SLC5A3, SLC6A9, SLC7A1, SLC9A1, SLC9A7, SPPL2B, SSR2, STIM1, STT3A, STT3B, SYPL1, TFRC, THY1, TM9SF1, TM9SF3, TMED4, TMED9, TMEM106B, TMEM245, TMEM30A, TMEM63C, TMEM87B, TMEM9, TNFRSF17, TNFRSF8, TOR1AIP2, TPP1
6. TSPAN15, TSPAN3, TSPAN33, TTYH2, ULBP2, VIM, VNN2, VTN